Pathway: molybdopterin biosynthesis
Organism: Methanocaldococcus jannaschii (strain ATCC 43067 / DSM 2661 / JAL-1 / JCM 10045 / NBRC 100440) (Methanococcus jannaschii)

Class: Cofactor biosynthesis

Member: Putative molybdopterin biosynthesis protein MJ0666, gene MJ0666, UniProt Q58080
Member: Putative molybdopterin biosynthesis protein MJ0886, gene MJ0886, UniProt Q58296
Member: Probable GTP 3',8-cyclase, gene moaA (MJ0824), UniProt Q58234, EC 4.1.99.22
  GTP + AH2 + S-adenosyl-L-methionine = (8S)-3',8-cyclo-7,8-dihydroguanosine 5'-triphosphate + 5'-deoxyadenosine + L-methionine + A + H(+) [RHEA:49576]
  Cofactors: [4Fe-4S] cluster
  Function: Catalyzes the cyclization of GTP to (8S)-3',8-cyclo-7,8-dihydroguanosine 5'-triphosphate.
  Evidence for the pathway: by sequence model
Member: Probable molybdopterin adenylyltransferase, gene moaB (MJ0167), UniProt Q57631, EC 2.7.7.75
  molybdopterin + ATP + H(+) = adenylyl-molybdopterin + diphosphate [RHEA:31331]
  Function: Catalyzes the adenylation of molybdopterin as part of the biosynthesis of the molybdenum-cofactor.
Member: Probable cyclic pyranopterin monophosphate synthase, gene moaC (MJ1135), UniProt Q58535, EC 4.6.1.17
  (8S)-3',8-cyclo-7,8-dihydroguanosine 5'-triphosphate = cyclic pyranopterin phosphate + diphosphate [RHEA:49580]
  Evidence for the pathway: by sequence model
